Uncharacterized ABC transporter ATP-binding protein ybbA (ybbA, Z0648, UniProt P0A9T9)

Organism: Escherichia coli K-12 MG1655
Location: Cytoplasmic
General function: Involved in nucleotide binding
Specific function: Specific function unknown

Gene Ontology:
Function: adenyl nucleotide binding; adenyl ribonucleotide binding; ATP binding; ATPase activity; binding; catalytic activity; hydrolase activity; hydrolase activity, acting on acid anhydrides; hydrolase activity, acting on acid anhydrides, in phosphorus-containing anhydrides; nucleoside binding; nucleoside-triphosphatase activity; nucleotide binding; purine nucleoside binding; pyrophosphatase activity

References:
PMID 11258796, PMID 11206551